ModelSEED biochemistry: EC 2.6.-

1 reactions.

Choline + Plasmenylethanolamine <=> Aminoethanol + Plasmenylcholine
  R07386, rxn07263; EC 2.6.-.-; KEGG R07386